# Aminomalonyl-[acp]
KEGG compound C18618
Also called: Aminomalonyl-ACP; (2S)-Aminomalonyl-[acp]

Properties:
- Formula: C3H4NO3SR

Reactions:
- L-Serine <=> Aminomalonyl-[acp] (R13249)

Pathways:
- Nonribosomal peptide structures (map01054)

Cross-references:
- PubChem: 124489292
- ChEBI: 81869
